Reaction: Reduced acceptor (MNXM1102419) + (R)-6-hydroxynicotine (MNXM2303) = Acceptor (MNXM8975) + (R)-nicotine (MNXM9500) + H2O (WATER)
Not balanced or not checked.

The same reaction in each source database:
- KEGG: (R)-Nicotine + Acceptor + H2O <=> (R)-6-Hydroxynicotine + Reduced acceptor

Names: nicotine 6-hydroxylase
EC numbers: 1.5.99.4 (nicotine 6-hydroxylase)
Source identifiers: KEGG R07946
MetaNetX MNXR111529
